ACOX2, acyl-CoA oxidase 2, branched chain (Macaca mulatta)

Lipid-related gene in the LIPID MAPS Proteome Database (LMP013712). Gene ID 701565.

Alternate names: acyl-CoA oxidase 2, branched chain; acyl-Coenzyme A oxidase 2, branched chain;
Map Location: chromosome:2